KRTAP20-2 (Homo sapiens): relations recorded in Comparative Toxicogenomics Database

KRTAP20-2 is affected by 17beta-estradiol [PMID 22574217]; bisphenol A [PMID 31601247]; fulvestrant [PMID 31601247].